The TGF pathway
Inhibition of TGF-beta signaling protects from alpha-synuclein induced toxicity. Oscar Wing Ho Chua, et al. Cell Death Discov. 2026;12(NA). PMC12830698, F1

Upon ligand binding (TGFb/Activin/Nodal), respective type-II receptor dimers of the TGFb pathway are activated, recruiting and activating respective type-I receptor dimers. Together, they form a heterotetrameric receptor complex that is internalized into the cell. SMAD2 and SMAD3 proteins are presented to the receptor complex via SMAD anchor for receptor activation (SARA). Subsequently, the SMAD2/3 proteins are phosphorylated and are translocated into the nucleus together with SMAD4, where the SMAD complex can bind to various target genes and drive target gene transcription via the transcription factor-binding element (TBE). The TGFb pathway can be regulated by, for example, competitive binding of the inhibitory SMAD7 protein to the receptor complex, or by proteasomal degradation of receptors or SMAD proteins via Smurf1/2 E3 ubiquitin ligases. ALK7 is one of the seven type-I receptors of the TGFb pathway that is specific for the ligand Nodal. DYNLRB1 is a member of the dynein light-chain family that was reported to be closely associated with SMAD2 nuclear translocation. On the other hand, GSK3B has been reported to be involved in the degradation of SMAD3. Created in BioRender. Chua, W. (2022) BioRender.com/e97d354

Candidate Homo sapiens genes, from OCR of the figure and alias matching: TGFBR2, SMAD3, SMAD2, SMAD7, SMURF1, SMURF2, DYNLRB1, NODAL, ACVR2B, GSK3B, SMAD4
